cytochrome c biogenesis (system II type) (MetaCyc pathway; reactions matched in BKMS-react)

- Holocytochrome-c synthase (EC 4.4.1.17) [Homo sapiens HCCS; Mus musculus Hccs; Saccharomyces cerevisiae S288C CYC3, CYT2]: c-type cytochrome = protoheme + apo-[c-type cytochrome] with reduced L-cysteine residues
   note: natural substrates, generic, protein
   ids: MetaCyc HOLOCYTOCHROME-C-SYNTHASE-RXN
- thioredoxin:protein disulfide reductase (EC 1.8.4.16): ResA protein with reduced cysteine residues + oxidized thioredoxin = ResA protein with an internal disulfide bridge + reduced thioredoxin
   note: natural substrates, generic, protein
   ids: MetaCyc RXN-21406
- thioredoxin:protein disulfide reductase (EC 1.8.4.16): apo-[c-type cytochrome] with reduced L-cysteine residues + ResA protein with an internal disulfide bridge = apo-[c-type cytochrome] with a dislufide bridge + ResA protein with reduced cysteine residues
   note: natural substrates, generic, protein
   ids: MetaCyc RXN-21403
Gene names in square brackets are Swiss-Prot proteins with that EC number.